ALAS1 (Homo sapiens): relations recorded in Recon X
These relations were computed from reaction records, so a cited paper may support only one of the underlying steps.

ALAS1 catalyses a step that follows the step catalysed by AGXT2 [PMID 1939222, 2095458, 2158891, 2263504, 9038835, 9783918 and 3 more]; AMT [PMID 2263504, 15355973]; DLD [PMID 1542694, 1939222, 2263504, 8076640, 15355973, 16121195 and 2 more]; DLST [PMID 1542694, 1939222, 2263504, 8076640, 16121195, 30929736 and 1 more]; ENTPD1 [PMID 2263504, 7592562]; ENTPD3 [PMID 2263504, 7592562]; ENTPD8 [PMID 2263504, 7592562]; ETNPPL [PMID 2263504, 9038835, 9783918, 15240345]; GCAT [PMID 1939222, 2263504, 3536927, 10712613, 16121195]; GCSH [PMID 2263504, 15355973]; GLDC [PMID 2263504, 15355973]; GLYAT [PMID 657530, 2263504, 3707752, 10079066, 10903396, 11406611]; MMUT [PMID 1346616, 1939222, 2095458, 2263504, 2567699, 8990001 and 7 more]; OGDH [PMID 1542694, 1939222, 2263504, 8076640, 16121195, 30929736 and 1 more]; OXCT1 [PMID 2263504, 10964512, 11756565]; OXCT2 [PMID 2263504, 10964512, 11756565]; PDHX [PMID 1542694, 2263504]; PIPOX [PMID 2095458, 2263504, 10444331, 10642506]; SARDH [PMID 1939222, 2263504, 10444331, 16121195, 22825317]; SCD [PMID 2263504, 8076640, 9620315]; SCD5 [PMID 2263504, 8076640, 9620315]; SHMT2 [PMID 627563, 2095458, 2263504, 8505317, 8611185, 8999870 and 1 more]; SUCLA2 [PMID 2263504, 9765291]; SUCLG1 [PMID 2263504, 9765291]; SUCLG2 [PMID 2263504, 9765291].
ALAS1 catalyses a step that precedes the step catalysed by ACAA2 [PMID 2095458, 2263504, 7649996, 7775433, 7923814, 9469587 and 11 more]; ACADM [PMID 2263504, 2565344, 3035565, 9819701, 20195903, 20490924]; ACADS [PMID 2263504, 2565344, 3035565, 20195903, 20490924]; ACADVL [PMID 2263504, 20195903, 20490924]; ACAT1 [PMID 676035, 1939222, 2095458, 2263504, 3709573, 5725512 and 2 more]; ACOT2 [PMID 2263504, 9153233, 10092594, 10578051, 10817395, 10944470 and 5 more]; ACOT7 [PMID 2263504, 9153233, 10092594, 10578051, 10817395, 10944470 and 5 more]; ACSL1 [PMID 2095458, 2263504, 9784915, 10479480, 10548543, 10675551 and 1 more]; ACSL3 [PMID 2095458, 2263504, 9784915, 10479480, 10675551, 11707336]; ACSL4 [PMID 2263504, 9784915, 10479480, 10675551, 11707336]; ACSL5 [PMID 2263504, 9784915, 10479480, 10675551, 11707336]; ACSM1 [PMID 1939222, 2095458, 2263504, 3297476, 10434065, 11470804 and 2 more]; ACSS1 [PMID 1939222, 2095458, 2263504, 4326157, 11150295, 16121195 and 2 more]; ADH1A [PMID 2263504]; ADH1B [PMID 2263504]; ADH1C [PMID 2263504]; ADH4 [PMID 2263504]; ADH5 [PMID 2263504]; ADH6 [PMID 2263504]; ADH7 [PMID 2263504]; ALDH6A1 [PMID 1527093, 1939222, 2095458, 2263504, 6418146, 10947204 and 1 more]; BCKDHA [PMID 1429740, 1939222, 2095458, 2188967, 2263504, 2365818 and 8 more]; BCKDHB [PMID 1429740, 1939222, 2095458, 2188967, 2263504, 2365818 and 10 more]; CPT2 [PMID 1528846, 1939222, 1988962, 2095458, 2263504, 7711730 and 2 more]; CRAT [PMID 2263504, 3759988, 11257506].
ALAS1 catalyses a step that precedes the step catalysed by DBT [PMID 1429740, 1939222, 2095458, 2188967, 2263504, 2365818 and 8 more]; DLD [PMID 1429740, 1542694, 1939222, 2095458, 2188967, 2263504 and 19 more]; DLST [PMID 1542694, 1939222, 2188967, 2263504, 8076640, 9727038 and 5 more]; ECHS1 [PMID 2263504, 20195903, 20490924]; ENPP1 [PMID 1121274, 1679347, 2263504, 3194209, 6378901, 8241273]; GCAT [PMID 1939222, 2263504, 3536927, 10712613, 16121195]; GLYAT [PMID 657530, 2263504, 3707752, 10079066, 10903396, 11406611]; GMPS [PMID 2263504, 4073493]; HADH [PMID 2263504, 20195903, 20490924]; HADHB [PMID 1550553, 1939222, 2095458, 2263504, 7639525, 7649996 and 14 more]; MCAT [PMID 2263504, 12882974]; MCCC1 [PMID 2263504, 7059658]; MCCC2 [PMID 2263504, 7059658]; NAGS [PMID 2263504, 7126172, 8898873, 12459178, 12594532]; OGDH [PMID 1542694, 1939222, 2263504, 8076640, 16121195, 30929736 and 1 more]; PANK1 [PMID 1121274, 1679347, 2263504, 3194209, 6378901, 8241273]; PANK2 [PMID 1121274, 1679347, 2263504, 3194209, 6378901, 8241273]; PANK3 [PMID 1121274, 1679347, 2263504, 3194209, 6378901, 8241273]; PANK4 [PMID 1121274, 1679347, 2263504, 3194209, 6378901, 8241273]; PDHA1 [PMID 1939222, 2263504, 3174635, 9045657, 12372595, 16049940 and 2 more]; PDHA2 [PMID 1939222, 2263504, 3174635, 9045657, 12372595, 16049940 and 2 more]; PDHB [PMID 1939222, 2263504, 3174635, 9045657, 12372595, 16049940 and 2 more]; PDHX [PMID 1542694, 1939222, 2263504, 3174635, 9045657, 12372595 and 3 more]; RRM1 [PMID 2263504, 7592562]; RRM2 [PMID 2263504, 7592562].
ALAS1 catalyses a step that precedes the step catalysed by RRM2B [PMID 2263504, 7592562]; SCD [PMID 2263504, 8076640, 9620315]; SCD5 [PMID 2263504, 8076640, 9620315]; SCP2 [PMID 2095458, 2263504, 10706581]; SLC25A16 [PMID 2263504, 14598172]; SPR [PMID 1735445, 1988962, 2263504, 2355017, 6361812, 7892212]; SUCLA2 [PMID 2263504, 9765291, 13783048]; SUCLG1 [PMID 2263504, 9765291, 13783048]; SUCLG2 [PMID 2263504, 9765291, 13783048].
ALAS1 controls consumption of glycine [PMID 2263504]; succinyl-CoA(5-) [PMID 1939222, 2095458, 2263504, 16121195].
ALAS1 controls production of 5-aminolevulinic acid [PMID 2263504]; coenzyme A(4-) [PMID 1939222, 2095458, 2263504, 16121195].